hsa-miR-4692
Homo sapiens, miRTarBase

Content: experimentally tested microRNA to target interactions; genes are those of the organism named

Weak evidence from HITS-CLIP, PMID 19536157 (9):
- FLVCR1 (FLVCR choline and heme transporter 1)
- HSPA4 (heat shock protein family A (Hsp70) member 4)
- MAPK1 (mitogen-activated protein kinase 1)
- NKPD1 (NTPase KAP family P-loop domain containing 1)
- NLRC5 (NLR family CARD domain containing 5)
- PKNOX1 (PBX/knotted 1 homeobox 1)
- PTK2B (protein tyrosine kinase 2 beta)
- RPP14 (ribonuclease P/MRP subunit p14)
- TRIM67 (tripartite motif containing 67)

Weak evidence from HITS-CLIP, PMID 23313552 (16):
AGXT2, ATP1B3, ATXN3, CAV1, DARS1, FYTTD1, HACD2, HAUS5, ITPRIPL2, KIAA1328, MLEC, NEK4, OSBPL2, QDPR, TFDP2, XPO6

Weak evidence from HITS-CLIP, PMID 23824327 (25):
AMZ1, BRCC3, CAVIN4, CCL16, CPM, CSRP1, DDA1, DNAH17, ELOB, FOXP4, FRMPD3, IGSF6, KLHL21, LINC02907, LRRC40, METTL14, MLLT6, NNT, PLAAT3, RAB3B, TASOR, TMEM105, TMEM132C, VEGFB, XRCC3

Weak evidence from HITS-CLIP, PMID 27418678 (3):
- AGO1 (argonaute RISC component 1)
- IFFO2 (intermediate filament family orphan 2)
- SHISA2 (shisa family member 2)

Weak evidence from PAR-CLIP, PMID 20371350 (6):
VASN, FOXC1, TSN, RFC5, ASGR2, RPL7L1

Weak evidence from PAR-CLIP, PMID 21572407 (4):
- EVI5L (ecotropic viral integration site 5 like)
- PDCD1 (programmed cell death 1)
- TXLNA (taxilin alpha)
- WARS2 (tryptophanyl tRNA synthetase 2, mitochondrial)

Weak evidence from PAR-CLIP, PMID 22012620 (7):
C18orf32, CDK18, FRK, RAB15, SFT2D2, SLC66A2, TPM4

Weak evidence from PAR-CLIP, PMID 22291592 (2):
BTRC, MORC2

Weak evidence from PAR-CLIP, PMID 23446348 (9):
- IRAK3 (interleukin 1 receptor associated kinase 3)
- ARRDC2 (arrestin domain containing 2)
- YIPF4 (Yip1 domain family member 4)
- PEX26 (peroxisomal biogenesis factor 26)
- SRSF2 (serine and arginine rich splicing factor 2)
- CLIC4 (CLIC family member 4)
- FBXO17 (F-box protein 17)
- SLU7 (spliceosome associated SLU7)
- ARHGDIA (Rho GDP dissociation inhibitor alpha)

Weak evidence from PAR-CLIP, PMID 23592263 (34):
- CCNF (cyclin F)
- CHAC1 (ChaC glutathione specific gamma-glutamylcyclotransferase 1)
- CS (citrate synthase)
- CTDNEP1 (CTD nuclear envelope phosphatase 1)
- CYP4A11 (cytochrome P450 family 4 subfamily A member 11)
- DTX2 (deltex E3 ubiquitin ligase 2)
- FEM1A (fem-1 homolog A)
- GRK2 (G protein-coupled receptor kinase 2)
- HSD11B1L (hydroxysteroid 11-beta dehydrogenase 1 like)
- KCNJ11 (potassium inwardly rectifying channel subfamily J member 11)
- KLHL18 (kelch like family member 18)
- MDM2 (MDM2 proto-oncogene)
- MIDN (midnolin)
- PER1 (period circadian regulator 1)
- PHYHIP (phytanoyl-CoA 2-hydroxylase interacting protein)
- PIM2 (Pim-2 proto-oncogene, serine/threonine kinase)
- PPP1R11 (protein phosphatase 1 regulatory inhibitor subunit 11)
- RIF1 (replication timing regulatory factor 1)
- RMI1 (RecQ mediated genome instability 1)
- SGPP2 (sphingosine-1-phosphate phosphatase 2)
- SLC35H1 (solute carrier family 35 member H1)
- SLC37A2 (solute carrier family 37 member 2)
- SNORC (secondary ossification center associated regulator of chondrocyte maturation)
- SPAM1 (sperm adhesion molecule 1)
- SYT7 (synaptotagmin 7)
- TBC1D25 (TBC1 domain family member 25)
- TIPE3 (TNF alpha induced protein 8 like 3)
- TMEM214 (transmembrane protein 214)
- TNRC6B (trinucleotide repeat containing adaptor 6B)
- TRPS1 (transcriptional repressor GATA binding 1)
- VPS37B (VPS37B subunit of ESCRT-I)
- XRCC6 (X-ray repair cross complementing 6)
- ZBTB7A (zinc finger and BTB domain containing 7A)
- ZIC5 (Zic family zinc finger 5)

Weak evidence from PAR-CLIP, PMID 24398324 (2):
- INTU (inturned planar cell polarity protein)
- PARD6B (par-6 family cell polarity regulator beta)

Weak evidence from PAR-CLIP, PMID 26701625 (40):
- FDFT1 (farnesyl-diphosphate farnesyltransferase 1)
- NRGN (neurogranin)
- CBX2 (chromobox 2)
- GTF3C1 (general transcription factor IIIC subunit 1)
- S100A16 (S100 calcium binding protein A16)
- RAB1B (RAB1B, member RAS oncogene family)
- SLC25A6 (solute carrier family 25 member 6)
- TRMT5 (tRNA methyltransferase 5)
- MICOS10-NBL1 (MICOS10-NBL1 readthrough)
- SRF (serum response factor)
- PTMS (parathymosin)
- NDRG1 (N-myc downstream regulated 1)
- SBF1 (SET binding factor 1)
- NFIC (nuclear factor I C)
- BCAP31 (B cell receptor associated protein 31)
- RETREG2 (reticulophagy regulator family member 2)
- HMGN2 (high mobility group nucleosomal binding domain 2)
- PTPN9 (protein tyrosine phosphatase non-receptor type 9)
- ANKRD65 (ankyrin repeat domain 65)
- NPLOC4 (NPL4 homolog, ubiquitin recognition factor)
- APOBEC3C (apolipoprotein B mRNA editing enzyme catalytic subunit 3C)
- MCM5 (minichromosome maintenance complex component 5)
- ZNF460 (zinc finger protein 460)
- SAMD4B (sterile alpha motif domain containing 4B)
- WASF2 (WASP family member 2)
- NONO (non-POU domain containing octamer binding)
- NUDT8 (nudix hydrolase 8)
- CLDN4 (claudin 4)
- SELENON (selenoprotein N)
- R3HDM4 (R3H domain containing 4)
- THY1 (Thy-1 cell surface antigen)
- CEP170B (centrosomal protein 170B)
- SLC29A1 (solute carrier family 29 member 1 (Augustine blood group))
- MLLT1 (MLLT1 super elongation complex subunit)
- NBL1 (NBL1, DAN family BMP antagonist)
- ACVRL1 (activin A receptor like type 1)
- BCL2L2-PABPN1 (BCL2L2-PABPN1 readthrough)
- MYO18A (myosin XVIIIA)
- CALM3 (calmodulin 3)
- RANGAP1 (Ran GTPase activating protein 1)

Weak evidence from PAR-CLIP, PMID 27292025 (19):
ATP5F1A, CRPPA, CTDSP2, FIBCD1, GINM1, GNAI3, HOXA10, MIEF2, NBPF11, NDUFB11, PHETA1, RETSAT, SERTAD1, SESN1, SURF4, TMED10, TMT1A, TRAPPC2B, ZNF490
